Tyrosine kinase network regulating mast cell activation
The tyrosine kinase network regulating mast cell activation. Alasdair M. Gilfillan, et al. Immunol Rev. ;228(1):149-169. PMC2669301, F1

Antigen-induced aggregation of IgE-occupied FcεRI induces activation of the Src family tyrosine kinase, Lyn, whereas SCF-induced KIT dimerization induces activation of its intrinsic KIT kinase activation. Phosphorylation of tyrosine residues within the receptor chains thus allows recruitment of SH2 domain-containing signaling molecules. In the case of FcεRI, Syk is recruited via ITAMs contained in the γ chain-cytoplasmic domains. Resulting activation of Syk, following its phosphorylation, leads to consequential phosphorylation of the transmembrane adapter molecules LAT1 and LAT2 (NTAL/LAB). Upon phosphorylation, these proteins serve as scaffolds for multimolecular signaling complexes comprising various cytosolic adaptor molecules such as Gads, Grb2, SLP76, and SHC, GTP exchangers including Sos and Vav1 and the signaling enzymes PLCγ1 and PLCγ2. PLCγ catalyzes the hydrolysis of PtdIns2 to yield diacylglycerol (DAG) and IP3, which, respectively, result in the activation of PKC and the liberation of intracellular calcium. Following depletion of the intracellular calcium stores, the calcium signal is maintained by store operated calcium entry (not depicted). These signals lead to mast cell degranulation and eicosanoid generation and also contribute to activation of transcription factors required for cytokine and chemokine production. In parallel to this pathway, PI3K is activated following binding to Gab2 upon the phosphorylation of this cytosolic adapter molecule by Fyn and/or Syk, phosphorylation of the p85α adapter subunit of PI3K, and activation of the catalytic subunit by small GTP-binding proteins. In the case of KIT, the p85α subunit directly binds to the phosphorylated molecule. The subsequent formation of membrane associated PtdInsP3 results in the recruitment of PH domain-containing signaling molecules such as Btk, PLD, and potentially others. PI3K-regulated pathways serve to enhance/maintain LAT/PLCγ1-regulated degranulation and, as depicted for KIT, regulate mast cell growth, differentiation, survival, migration, adhesion, and cytokine production. KIT- and FcεRI-mediated activation of the Ras-Raf-MAPK pathway following Sos- and Vav-regulated GDP-GTP exchange of Ras also contributes to these processes. The MAPK ERK1/2 also regulates PLA2 activation, which leads to the liberation of arachidonic acid for the generation of eicosanoids (not depicted). The role of LAT2 in mast cell activation is still enigmatic; however, it has been proposed to both upregulate and downregulate antigen-mediated responses. It does appear to be required for the ability of KIT to enhance FcεRI-dependent degranulation. Due to the complexity of the signaling cascades depicted, some of the intermediary steps involved in these processes could not be illustrated in this figure. For further details, readers are referred to other recent review articles (,,).

Automatic matches of the figure's words to Homo sapiens gene names (unchecked): KIT, LAT2, SRC, LYN, GRB2, SYK, GAB2, VAV1, BTK, JAK2, STAT1
Automatic matches of the figure's words to Mus musculus gene names (unchecked): Kit, Lat2, Src, Lyn, Grb2, Syk, Fyn, Gab2, Vav1, ras, Btk, Jak2, Stat1
